Pathway figure: Sulfate reduction pathway leading to the production of sulfur-containing amino acids and compounds
Paper: Physiology, ecology and industrial applications of aroma formation in yeast. Maria C Dzialo, et al. FEMS Microbiol Rev. 2017 Aug;41(Suppl 1):S95-S128. PMC5916228, F6

Caption: Sulfate reduction pathway leading to the production of sulfur-containing amino acids and compounds. (1) Extracellular sulfate is taken up through two transporters, Sul1 and Sul2, and sequentially reduced to sulfite and sulfide. (2) Excess sulfide can be converted to hydrogen sulfide which diffuses out of the cell or (3) assimilated into amino acid synthesis pathways. (4) Production of α-ketobutyrate links this pathway to threonine and the branched amino acid synthesis pathways (Fig. ). (5) Methionine can be acted on by a lyase to form methanethiol, which is a major precursor for numerous sulfur-containing aroma compounds. (6) Methanethiol can also be produced via transamination of methionine, which is also the first step of the Ehrlich pathway (Fig. ). Adapted from Landaud (2008), Pereira et al. (), and Saccharomyces Genome Database (Cherry et al.).
